PLCT (cpd03331) in ModelSEED biochemistry

formula C9H9O3, charge -1, mass 165.0; SMILES O=C([O-])[C@H](O)Cc1ccccc1; InChIKey VOXXWSYKYCBWHO-MRVPVSSYSA-M

Synonyms: (R)-3-phenyllactate; (R)-Phenyllactate; 2-hydroxy-3-phenylpropanoate; 3-phenyllactate; 3-phenyllactic acid; Phenyllactate; phenyllactate; phenyllactic acid

KEGG C05607; MetaCyc CPD-7999; ChEBI 11009, 8100

Formed in:
- PLCT [inside] <=> PLCT [outside] (rxn11338)
- Littorine => Tropine + PLCT (rxn12079, EC 2.3.1.-)
- Phenylpyruvate + Donor-H2 <=> PLCT + Acceptor (rxn21135)
Consumed in:
- NAD + PLCT <=> NADH + H+ + Phenylpyruvate (rxn00997, EC 1.1.1.222, 1.1.1.237)
- NADP + PLCT <=> NADPH + H+ + Phenylpyruvate (rxn00998, EC 1.1.1.222, 1.1.1.237)
- PLCT + (E)-Cinnamoyl-CoA <=> H+ + (E)-Cinnamate + (R)-Phenyllactyl-CoA (rxn07603, EC 2.8.3.17)
- Cinnamoyl-CoA + PLCT <=> (E)-Cinnamate + (R)-Phenyllactyl-CoA (rxn39862)
- 8 ATP + 4 S-Adenosyl-L-methionine + 4 L-Leucine + 2 D-Lactate + 2 PLCT => 8 PPi + 8 AMP + 4 S-Adenosyl-homocysteine + 8 H+ + PF1022A (rxn56588)
- 8 ATP + 4 S-Adenosyl-L-methionine + 4 L-Leucine + 4 PLCT => 8 PPi + 8 AMP + 4 S-Adenosyl-homocysteine + 8 H+ + PF1022B (rxn56591)
- 8 ATP + 4 S-Adenosyl-L-methionine + 4 L-Leucine + D-Lactate + 3 PLCT => 8 PPi + 8 AMP + 4 S-Adenosyl-homocysteine + 8 H+ + PF1022C (rxn56592)
- 8 ATP + 4 S-Adenosyl-L-methionine + 4 L-Leucine + 3 D-Lactate + PLCT => 8 PPi + 8 AMP + 4 S-Adenosyl-homocysteine + 8 H+ + PF1022D (rxn56593)